TAC1 (Homo sapiens): relations recorded in Comparative Toxicogenomics Database
This database curates links between chemicals and genes. Its gene-to-gene pairs are inferred by rule, often only because both genes are linked to the same chemical, so the cited papers may not show a direct effect.

TAC1 catalyses a step that follows the step catalysed by ABL1 [PMID 1707400, 9291295, 16849647]; BCR [PMID 1707400, 9291295, 16849647]; HRH2 [PMID 1707400, 9291295].
TAC1 changes the state of IL6; MAPK1; MAPK3; SMAD3; TGFA.
TAC1 controls expression of CXCL8; IL6; TGFB1.
TAC1 has its expression controlled by NOG [PMID 27188386].
TAC1 has its state changed by ABCB1 [PMID 25728017, 28903495]; ALAD [PMID 16341691, 19515364, 20510440, 28903495, 30025905, 30081045]; ALDH2 [PMID 28212632, 28903495]; BACH1 [PMID 28903495, 36096218]; GCLM [PMID 25728017, 28903495]; GSTT1 [PMID 25728017, 28903495]; HECTD4 [PMID 28212632, 28903495]; MT2A [PMID 22005883, 28903495]; MYL2 [PMID 28212632, 28903495]; SLC11A2 [PMID 25483413, 28903495]; SLC4A7 [PMID 17687451, 28903495]; STIM1 [PMID 24953315, 28903495]; TRPC1 [PMID 24953315, 28903495]; VDR [PMID 19515364, 20692022, 23433214, 28903495].
TAC1 is affected by 17beta-estradiol [PMID 20106945]; 2,2',4,4'-Tetrabromodiphenyl ether [PMID 25614096, 31173147]; 2,3,7,8-tetrachlorodibenzodioxine [PMID 17586704, 19933214, 20106945, 32109520]; 3,3',5,5'-tetrabromobisphenol A [PMID 33476716]; 4,4'-sulfonyldiphenol [PMID 31601247]; 8-Br-cAMP [PMID 22079614]; Anetholtrithion [PMID 11804400]; CGP 52608 [PMID 28238834]; Mercury [PMID 16823088]; N(alpha)-methyl-L-tryptophan [PMID 31054353]; N-Nitrosopyrrolidine [PMID 32234424]; O-methyleugenol [PMID 32234424]; Ranitidine [PMID 12495560]; Silver [PMID 26551752]; Triptolide [PMID 20348278]; acrylamide [PMID 32763439]; aflatoxin B1 [PMID 20106945, 27153756, 32234424]; arsenite(3-) [PMID 23974009]; batimastat [PMID 15319441]; benzo[a]pyrene [PMID 19770486, 20106945, 23735875, 27901495, 32234424]; capsaicin [PMID 2480171, 3106456, 3412491, 6194277, 7530819, 8971780 and 21 more]; carbamazepine [PMID 25979313]; carmustine [PMID 15980968]; cyclosporin A [PMID 20106945]; cytarabine [PMID 21198554].
TAC1 is affected by dobutamine [PMID 8994422]; dorsomorphin [PMID 27188386]; doxorubicin [PMID 29803840]; entinostat [PMID 26272509, 27188386]; fluphenazine [PMID 15845098]; hydrogen peroxide [PMID 26339600]; iron dichloride [PMID 35984750]; lead(0) [PMID 28903495]; mercury dibromide [PMID 26272509, 27188386]; mercury dichloride [PMID 20222982]; methylmercury chloride [PMID 23458150, 28001369]; monocrotophos [PMID 33569802]; nedocromil [PMID 1707400]; neurokinin-1 receptor antagonist [PMID 28647476]; nizatidine [PMID 12495560]; ozone [PMID 9310018]; panobinostat [PMID 26272509]; paracetamol [PMID 16449370, 26690555]; perfluorooctanoic acid [PMID 33569802]; phenylmercury acetate [PMID 26272509, 27188386]; rofecoxib [PMID 16449370]; silicon dioxide [PMID 23806026]; sodium dodecyl sulfate [PMID 31734321]; thapsigargin [PMID 29453283]; theophylline [PMID 1707400].
TAC1 is affected by triadimefon [PMID 26705709]; trichostatin A [PMID 26272509, 27188386]; triclosan [PMID 30510588]; tunicamycin [PMID 29453283]; tyrphostin AG 1478 [PMID 15319441]; valproic acid [PMID 12807426, 23179753, 24383497, 25979313, 26272509, 27188386 and 2 more]; vorinostat [PMID 26272509, 27188386].
TAC1 is in a complex with RORA; TACR1.